N1-[(S)-2-aminobutanoate]agmatine:NADP+ oxidoreductase (agmatine-forming)
KEGG reaction R13291

Equation:
N1-[(S)-3-amino-3-carboxypropyl]agmatine + NADP+ + H2O <=> Agmatine + L-Aspartate 4-semialdehyde + NADPH + H+

Compounds:
- H2O (C00001, H2O)
- NADPH (C00005, C21H30N7O17P3)
- NADP+ (C00006, C21H29N7O17P3)
- H+ (C00080, H)
- Agmatine (C00179, C5H14N4)
- L-Aspartate 4-semialdehyde (C00441, C4H7NO3)
- N1-[(S)-3-amino-3-carboxypropyl]agmatine (C22886, C9H21N5O2)

Pathways:
- Arginine and proline metabolism (map00330)
- Metabolic pathways (map01100)
- Biosynthesis of secondary metabolites (map01110)

Enzymes:
- carboxyaminopropylagmatine dehydrogenase (EC 1.5.1.55)

Orthologs:
- carboxyaminopropylagmatine dehydrogenase (capadh, K27502)
